Organism: Homo sapiens
Source: TRRUST v2
Content: regulatory links found by sentence-based text mining and checked by hand

Activated targets (1):
- CXCL8 (C-X-C motif chemokine ligand 8): PMID 20826776

Repressed targets (1):
- TIMP1 (TIMP metallopeptidase inhibitor 1): PMID 11337499, 10051488

Targets, direction not stated (1):
- TGFB1 (transforming growth factor beta 1): PMID 10843986

Transcription factor: FOSB (FosB proto-oncogene, AP-1 transcription factor subunit)
